Candidate Homo sapiens genes, from OCR of the figure and alias matching: CDK1, CDK2, CDH2, CXCR4

Caption: Proposed model of mifepristone for the treatment of adenomyosis. Mifepristone causes cell cycle arrest through inhibiting CDK1 and CDK2 expression and induces cell apoptosis via the mitochondria‐dependent signalling pathway in endometrial epithelial cells and stromal cells of adenomyosis. Furthermore, mifepristone inhibits the migration of endometrial epithelial cells and stromal cells through decreasing CXCR4 expression and restricts the invasion of endometrial epithelial cells via suppression of EMT process in adenomyosis
Paper: A new trick for an old dog: The application of mifepristone in the treatment of adenomyosis. Xuan Che, et al. J Cell Mol Med. 2020 Jan;24(2):1724-1737. PMC6991631, F7
Pathway figure: Proposed model of mifepristone for the treatment of adenomyosis
